Signed pathway graph from NCI-PID. Organism: Homo sapiens.

RhoA/GDP/RHOGDI activates or gives rise to (+) GDP; RhoA/GTP; MGDIs/NGR/p75(NTR)/LINGO1/RHOGDI
MMP7 activates or gives rise to (+) BDNF (dimer); NGF (dimer)
PLG activates or gives rise to (+) BDNF (dimer); NGF (dimer)
RAC1/GDP activates or gives rise to (+) GDP; RAC1/GTP
RhoA-B-C/GTP activates or gives rise to (+) GTP; RhoA-B-C/GDP
oligodendrocyte cell fate commitment activates or gives rise to (+) RAC1/GTP; JNK family-active
proBDNF (dimer) activates or gives rise to (+) BDNF (dimer)
proBDNF (dimer)/p75(NTR)/Sortilin is a complex of SORT1, NGFR, proBDNF (dimer)
proBDNF (dimer)/p75(NTR)/Sortilin/TRAF6 is a complex of TRAF6, proBDNF (dimer)/p75(NTR)/Sortilin
proNGF (dimer) activates or gives rise to (+) NGF (dimer)
proNGF (dimer)/p75(NTR)/Sortilin is a complex of SORT1, NGFR, proNGF (dimer)
proNGF (dimer)/p75(NTR)/Sortilin activates or gives rise to (+) SMPD2; PRDM4
PRDM4 promotes (+) cell cycle arrest (process)
proNGF (dimer)/p75(NTR)/Sortilin/MAGE-G1 is a complex of proNGF (dimer)/p75(NTR)/Sortilin, MAGE-G1/E2F1
E2F1 is released or formed from Necdin/E2F1, proNGF (dimer)/p75(NTR)/Sortilin, MAGE-G1/E2F1
E2F1 promotes (+) neuron apoptosis (process)
proNGF (dimer)/p75(NTR)/Sortilin/Necdin is a complex of proNGF (dimer)/p75(NTR)/Sortilin, Necdin/E2F1
proNGF (dimer)/p75(NTR)/Sortilin/Necdin promotes (+) neuron projection morphogenesis (process)
proNGF (dimer)/p75(NTR)/Sortilin/TRAF6 is a complex of TRAF6, proNGF (dimer)/p75(NTR)/Sortilin
SMPD2 activates or gives rise to (+) ceramide
p75(NTR)/beta APP is a complex of APP, NGFR
p75(NTR)/beta APP activates or gives rise to (+) JNK family-active
Caspase 6 (tetramer) is a complex of proBDNF (dimer)/p75(NTR)/Sortilin, proNGF (dimer)/p75(NTR)/Sortilin, CASP6
Caspase 6 (tetramer) promotes (+) neuron apoptosis (process)
FURIN activates or gives rise to (+) NGF (dimer)
NGF (dimer)/p75(NTR) is a complex of NGFR, NGF (dimer)
NGF (dimer)/p75(NTR) activates or gives rise to (+) PI3K; RAC1/GTP; SHC1
NGF (dimer)/p75(NTR)/TRAF6/RIP2 is a complex of BEX1, RIPK2, TRAF6, NGF (dimer)/p75(NTR)
NGF (dimer)/p75(NTR)/BEX1 is a complex of BEX1, RIPK2, TRAF6, NGF (dimer)/p75(NTR)
NGF (dimer)/p75(NTR)/BEX1 suppresses (-) neuron projection morphogenesis (process); cell cycle arrest (process)
PI3K activates or gives rise to (+) PI3K; AKT1
JNK family activates or gives rise to (+) JNK family-active
proNGF (dimer)/p75(NTR)/Sortilin/NRAGE is a complex of MAGED1, proNGF (dimer)/p75(NTR)/Sortilin
proNGF (dimer)/p75(NTR)/Sortilin/NRAGE activates or gives rise to (+) JNK family-active; CYCS
CYCS activates or gives rise to (+) APAF-1/Caspase 9
proNGF (dimer)/p75(NTR)/Sortilin/MAGE-H1 is a complex of MAGEH1, proNGF (dimer)/p75(NTR)/Sortilin
proNGF (dimer)/p75(NTR)/Sortilin/MAGE-H1 promotes (+) neuron projection morphogenesis (process)
MMP3 activates or gives rise to (+) BDNF (dimer)
BDNF (dimer)/p75(NTR) is a complex of NGFR, BDNF (dimer)
NGF (dimer)/p75(NTR)/TRAF6/RIP2/IRAK is a complex of MYD88, IRAK1, NGF (dimer)/p75(NTR)/TRAF6/RIP2
Mammalian IAPs/DIABLO activates or gives rise to (+) APAF-1/Caspase 9
NGF (dimer)/TRKA inhibits (-) IKK complex
NT-4/5 (dimer)/p75(NTR) is a complex of NGFR, NT-4/5 (dimer)
NT-4/5 (dimer)/p75(NTR)/TRAF6 is a complex of TRAF6, NT-4/5 (dimer)/p75(NTR)
NT3 (dimer)/p75(NTR) is a complex of NGFR, NT3 (dimer)
NGF (dimer)/p75(NTR)/PKA is a complex of NGF (dimer)/p75(NTR), PKA
NGF (dimer)/p75(NTR)/PKA activates or gives rise to (+) RhoA-B-C/GDP
NGF (dimer)/p75(NTR)/PKA promotes (+) neuron projection morphogenesis (process)
MGDIs/NGR/p75(NTR)/LINGO1 is a complex of MDGIs, LINGO1, RTN4R, NGFR
MGDIs/NGR/p75(NTR)/LINGO1 activates or gives rise to (+) GDP; RhoA/GTP; MGDIs/NGR/p75(NTR)/LINGO1/RHOGDI
NGF (dimer)/p75(NTR)/TRAF6/RIP2/IRAK/p62/Atypical PKCs is a complex of Atypical PKCs, SQSTM1, NGF (dimer)/p75(NTR)/TRAF6/RIP2/IRAK
NGF (dimer)/p75(NTR)/TRAF6/RIP2/IRAK/p62/Atypical PKCs activates or gives rise to (+) IKK complex
proNGF (dimer)/p75(NTR)/Sortilin/NADE/14-3-3 E is a complex of YWHAE, NGFRAP1, proNGF (dimer)/p75(NTR)/Sortilin
proNGF (dimer)/p75(NTR)/Sortilin/NADE/14-3-3 E promotes (+) activation of caspase activity (process)
histone deacetylase activity promotes (+) cell cycle arrest (process)
sphingomyelin activates or gives rise to (+) ceramide
ceramide activates or gives rise to (+) JNK family-active
GTP activates or gives rise to (+) RhoA/GTP; MGDIs/NGR/p75(NTR)/LINGO1/RHOGDI; GDP; RAC1/GTP
RAC1/GTP activates or gives rise to (+) JNK family-active
GDP activates or gives rise to (+) GTP; RhoA-B-C/GDP
RhoA/GTP suppresses (-) neuron projection morphogenesis (process)
proBDNF (dimer)/p75(NTR)/Sortilin/TRAF6/NRIF is a complex of proBDNF (dimer)/p75(NTR)/Sortilin/TRAF6, NRIF
proBDNF (dimer)/p75(NTR)/Sortilin/TRAF6/NRIF activates or gives rise to (+) JNK family-active; TP53
TP53 promotes (+) neuron apoptosis (process)
p75 CTF/Sortilin/TRAF6/NRIF is a complex of ADAM17, proBDNF (dimer)/p75(NTR)/Sortilin/TRAF6/NRIF
p75 ICD is released or formed from Gamma Secretase, p75 CTF/Sortilin/TRAF6/NRIF
Sortilin/TRAF6/NRIF is a complex of p75 CTF/Sortilin/TRAF6/NRIF
Sortilin/TRAF6 is a complex of p75 ICD, Sortilin/TRAF6/NRIF
NRIF is released or formed from Sortilin/TRAF6/NRIF
NRIF promotes (+) neuron apoptosis (process)
proNGF (dimer)/p75(NTR)/Sortilin/TRAF6/NRIF is a complex of proNGF (dimer)/p75(NTR)/Sortilin/TRAF6, NRIF
proNGF (dimer)/p75(NTR)/Sortilin/TRAF6/NRIF activates or gives rise to (+) JNK family-active
JNK family-active activates or gives rise to (+) BCL2L11; BAD
Caspase 3 (tetramer) is a complex of BAD, BCL2L11, CASP3
Caspase 3 (tetramer) promotes (+) neuron apoptosis (process)
proBDNF (dimer)/p75 ECD is a complex of proBDNF (dimer)/p75(NTR)/Sortilin/TRAF6/NRIF

Genes (36): ADAM17, AKT1, APP, BAD, BCL2L11, BDNF, BEX1, BEX3, CASP3, CASP6, CYCS, DIABLO, E2F1, ECD, FURIN, IRAK1, LINGO1, MAGED1, MAGEH1, MMP3, MMP7, MYD88, NGF, NGFR, PLG, PRDM4, RAC1, RIPK2, RTN4R, SHC1, SMPD2, SORT1, SQSTM1, TP53, TRAF6, YWHAE

Pathway: p75(NTR)-mediated signaling